Aminobenzoate degradation in Rickettsia helvetica
Subsystem of Lesiczka2024 - Genome-scale metabolic model of Rickettsia helvetica (BioModels MODEL2404170002), a genome-scale metabolic model of Rickettsia helvetica. It holds 1 reaction.
The model assigns no subsystems; reactions are grouped by the KEGG pathway of their KEGG reaction, so a group may be only a fragment of its pathway.

1. 3 hydroxyacyl CoA dehydratase  3 hydroxybutanoyl CoA, EC 4.2.1.150, 4.2.1.17, 4.2.1.55
   S 3 Hydroxybutyryl CoA ⇌ Crotonoyl-CoA + H2O  (cytosol)